MNXR199823: reaction in the MetaNetX namespace

Reaction: SEP-328 + NADP(+) = 6-N-(4'-dehydro-L-glycero-beta-D-manno-heptosyl)-adenine + H(+) + NADPH
Mass and charge balanced.
Compounds:
- SEP-328 (MNXM1559719; metacycM:CPD-25570), C12H17N5O6, charge 0, SMILES OC[C@H](O)[C@H]1O[C@H](NC2=C3NC=NC3=NC=N2)[C@@H](O)[C@@H](O)[C@@H]1O
- NADP(+) (MNXM5; chebi:58349), C21H25N7O17P3, charge -3, SMILES NC(=O)C1=CC=C[N+]([C@@H]2O[C@H](COP(=O)([O-])OP(=O)([O-])OC[C@H]3O[C@@H](N4C=NC5=C4N=CN=C5N)[C@H](OP(=O)([O-])[O-])[C@@H]3O)[C@@H](O)[C@H]2O)=C1
- 6-N-(4'-dehydro-L-glycero-beta-D-manno-heptosyl)-adenine (MNXM1559720; metacycM:CPD-25571), C12H15N5O6, charge 0, SMILES O=C1[C@H](O)[C@H](O)[C@@H](NC2=C3NC=NC3=NC=N2)O[C@@H]1[C@@H](O)CO
- H(+) (MNXM1; mnx:PROTON), H, charge 1, SMILES [H+]
- NADPH (MNXM738702; chebi:57783), C21H26N7O17P3, charge -4, SMILES NC(=O)C1=CN([C@@H]2O[C@H](COP(=O)([O-])OP(=O)([O-])OC[C@H]3O[C@@H](N4C=NC5=C4N=CN=C5N)[C@H](OP(=O)([O-])[O-])[C@@H]3O)[C@@H](O)[C@H]2O)C=CC1
EC numbers: 1.1.1

The same reaction in each source database:
- MetaCyc RXN-23135: SEP-328 + NADP+ => 6-N-(4'-dehydro-L-glycero-beta-D-manno-heptosyl)-adenine + NADPH + H+
